Automatic matches of the figure's words to Homo sapiens gene names (unchecked): ACE2, ACE, LAP, SI, TMPRSS2, AR

Caption: Interplay of severe acute respiratory syndrome coronavirus 2 (SARS-CoV-2), angiotensin-converting enzyme (ACE) 2 (ACE2), the renin-angiotensin-aldosterone system (RAAS), sex hormones, and the immune response: a potential mechanism of coronavirus disease (COVID) toes. Used with permission of M.A. Cappel, MD. Circled numbers indicate steps in the mechanism. Step 1: The cellular receptor ACE2 is critically important in SARS-CoV-2 infection., In addition, transmembrane protease serine 2 (TMPRSS2) is essential because by cleaving cell-bound ACE2 and SARS-CoV-2 spike protein subunit 1 (S1) from spike protein subunit 2 (S2), it facilitates viral cellular entry.,,Step 2: Androgens and estrogens have generally opposing downstream effects on ACE2 processing, providing an explanation for more severe coronavirus disease 2019 (COVID-19) in male patients. TMPRSS2 activity increases with androgen sensitization through dihydrotestosterone activation of the androgen receptor (AR). On the contrary, estrogens increase the expression of a disintegrin and metalloproteinase 17 (ADAM17), which competes for processing of ACE2 and releases a circulating form of active ACE2., Therefore, increased ADAM17 activity may be protective in female patients, resulting in an increased proportion of circulating ACE2 that binds any circulating SARS-CoV-2 and prevents further cell infection. Step 3: When cells are infected by SARS-CoV-2, the resulting virus-receptor internalization results in the decreased cell expression of ACE2 and a relative deficiency of ACE2. In the RAAS, a delicate balance exists between ACE and ACE2. ACE converts angiotensin (ANG) I (ANGI) to ANGII and, with aminopeptidase, to ANGIII, both of which contribute to endothelial dysfunction through binding the angiotensin type 1 receptor (AT1R). On the contrary, ACE2 converts ANGI to ANG1-9 and ANGII to ANG1-7, both of which promote healthy endothelial function through binding the AT2R. At baseline, because of sex hormone differences, the ACE–ANGII–AT1R pathway is favored in male patients whereas the ACE2‒ANG1-7‒AT2R pathway is favored in female patients.Step 4: These RAAS predilections may account for increased endothelial dysfunction in male patients compared with female patients; AT1R stimulation decreases nitric oxide (NO) and is vasoconstricting, prothrombotic, and pro-inflammatory; AT2R stimulation increases NO and is vasodilatory, antithrombotic, and anti-inflammatory. Angiotensin II–AT1R activation also potentiates endothelial dysfunction by stimulating aldosterone synthesis and subsequent mineralocorticoid receptor activation, with similar vasculopathic and pro-inflammatory effects.Step 5: Aldosterone stimulates mineralocorticoid receptors on dendritic cells, and ANGII stimulates AT1Rs on T cells and on dendritic cells; all these actions promote T-cell activation and proliferation. This leads to activation of interleukin 6 family (IL-6) cytokine receptors (IL-6Rs), which signal through the Janus kinase (JAK)‒signal transducer and activator of transcription (STAT) 3 pathway, and activation of the type I interferon (IFN-I) receptor (IFN-IR), which signals through the JAK-STAT1 pathway., Tissue hypoxia from the related AT1R-induced endothelial dysfunction may also contribute through hypoxia-inducible factor 1α subunit (HIF-1α) in conjunction with STAT3 to increase pro-inflammatory helper T cell 17s (TH17s) and decrease anti-inflammatory regulatory T cells (Tregs). Owing to sex hormone and genetic differences, female patients have a more robust IFN-I‒STAT1 response than do male patients., Younger individuals have a stronger IFN-I response, which favors the development of COVID toes; in older individuals the IL-6 pathway may predominate, which is associated with more severe COVID-19. 5αRI, 5α-reductase inhibitor; 17β-HSD, 17β-hydroxysteroid dehydrogenase; ACEI, angiotensin-converting enzyme inhibitor; Ala, alamandine; Aldo syn, aldosterone synthase; Andro, androstenedione; AP, aminopeptidase; ARB, angiotensin receptor blocker; ARI, androgen receptor inhibitor; B2, bradykinin receptor B2; BK, bradykinin; DHT, dihydrotestosterone; E1, estrone; E2, estradiol; ER, estrogen receptor; IFN, interferon; IL-6A, IL-6 antagonist; JAKI, Janus kinase inhibitor; Mas, G protein‒coupled receptor Mas receptor; MCRA, mineralocorticoid receptor antagonist; MR, mineralocorticoid receptor; MrgD, Mas-related G protein‒coupled receptor member D; rACE2, recombinant angiotensin-converting enzyme 2; T, testosterone; TMPRSS2I, transmembrane protease serine 2 inhibitor; XX, 2 X chromosomes (genetic female); XY, 1 X chromosome and 1 Y chromosome (genetic male).
Paper: Pernio (Chilblains), SARS-CoV-2, and COVID Toes Unified Through Cutaneous and Systemic Mechanisms. Mark A. Cappel, et al. Mayo Clin Proc. 2021 Jan 21 ;96(4):989-1005. PMC7826004, F3
Pathway figure: Pernio (Chilblains), SARS-CoV-2, and COVID Toes Unified Through Cutaneous and Systemic Mechanisms
